# PIK3AP1, phosphoinositide-3-kinase adaptor protein 1 (Homo sapiens)

Lipid-related gene in the LIPID MAPS Proteome Database (LMP003839). Gene ID 118788. UniProt Q6ZUJ8.

Synonyms: BCAP
Alternate names: phosphoinositide 3-kinase adapter protein 1; B cell adaptor protein; B-cell adapter for phosphoinositide 3-kinase; B-cell phosphoinositide 3-kinase adapter protein 1
Map Location: 10q24.1
Function: Signaling adapter that contributes to B-cell development by linking B-cell receptor (BCR) signaling to the phosphoinositide 3-kinase (PI3K)-Akt signaling pathway. Has a complementary role to the BCR coreceptor CD19, coupling BCR and PI3K activation by providing a docking site for the PI3K subunit PIK3R1. Alternatively, links Toll-like receptor (TLR) signaling to PI3K activation, a process preventing excessive inflammatory cytokine production. Also involved in the activation of PI3K in natural killer cells. May be involved in the survival of mature B-cells via activation of REL.
Ptm: Constitutively phosphorylated. Phosphorylated on tyrosine residues in C-terminal region by ABL1. Phosphorylated on tyrosine residues within the YXXM motifs by BTK and SYK (By similarity). Isoform 1 and isoform 2 are phosphorylated on tyrosine residues, most likely within the YXXM motifs, via CD19 activation (By similarity). Toll-like receptor activation induces appearance of a phosphorylated form associated with membranes (By similarity).
Similarity: Contains 1 DBB domain. {ECO
Subcellular Location: Cytoplasm . Cell membrane {ECO
Subunit: Homooligomer (By similarity). Interacts (phosphorylated on tyrosine residues within YXXM motifs) with PIK3R1 (via SH2 domain); required for BCR- and TLR-mediated activation of phosphoinositide 3-kinase. Interacts (via polyproline C-terminal region) with ABI1 (via SH3 domain); the interaction promotes phosphorylation of PIK3AP1 by ABL1. May interact with MYD88 and TIRAP (By similarity).
Tissue Specificity: Expressed in natural killer (NK) cells.
KEGG pathways: B cell receptor signaling pathway; PI3K-Akt signaling pathway
Reactome pathways: Antigen activates B Cell Receptor (BCR) leading to generation of second messengers
GO function: phosphatidylinositol 3-kinase regulatory subunit binding (ISS)
GO process: negative regulation of toll-like receptor signaling pathway (IEA); positive regulation of phosphatidylinositol 3-kinase signaling (ISS); positive regulation of toll-like receptor signaling pathway (IEA); regulation of inflammatory response (ISS); toll-like receptor 2 signaling pathway (ISS); toll-like receptor 4 signaling pathway (ISS); toll-like receptor 7 signaling pathway (ISS); toll-like receptor 9 signaling pathway (ISS)
GO component: cytosol (ISS); membrane (ISS); plasma membrane (TAS)
Domains: DBB_domain